Role of CD47/NF-ĸB pathway in UHRF1 regulation
Signalling pathways in UHRF1-dependent regulation of tumor suppressor genes in cancer. Mahmoud Alhosin, et al. J Exp Clin Cancer Res. 2016;35:174. PMC5108085, F3

Role of CD47/NF-ĸB pathway in UHRF1 regulation. a. CD47 activation induces IĸBα phosphorylation allowing the translocation of the active NF-ĸB complex (p50 or p65) into nucleus to activate the UHRF1 gene with subsequent p16 INK4A repression and enhanced cell proliferation. b. Blocking CD47 function inhibits NF‐κB transactivation leading to decrease in binding of NF‐κB components (p50 or p65) to UHRF1 promoter inducing cell proliferation inhibition via p16 INK4A reactivation

Text mining of the figure suggests these Homo sapiens genes: AKT1, CD47, AKT3, NFKBIA, AKT2
